Caption: Platinum sensitive HGSOC cells (left) display higher levels of cytoplasmic GSH, which has been proposed as the main cytoplasmic target of cisplatin (CDDP) that can enter the cell through passive diffusion via the copper transporter. CDDP treatment causes accumulation of ROS in both the cytosolic compartment and the mitochondria, in which GSH is normally imported through the oxoglutarate carrier (OGC)/SLC25A11. Platinum resistant clones (right) evade this pathway by downregulating xCT and/or the enzymes involved in GSH synthesis and recycling. GSH levels decrease and, as a compensatory mechanism, platinum resistant HGSOC cells have higher thioredoxin reductase (TXNRD1).
Paper: Decreased Levels of GSH Are Associated with Platinum Resistance in High-Grade Serous Ovarian Cancer. Daniela Criscuolo, et al. Antioxidants (Basel). 2022 Aug;11(8):1544. PMC9404763, F5
Pathway figure: Decreased Levels of GSH Are Associated with Platinum Resistance in High-Grade Serous Ovarian Cancer
